Regulation of actin cytoskeleton
Homo sapiens pathway, WikiPathways WP51
Classified as: cell adhesion signaling pathway; regulatory pathway

A cytoskeleton is a complex, dynamic network of interlinking protein filaments that extends from the cell nucleus to the cell membrane. Actin filaments, composed of the abundant actin protein, are a main component of the cytoskeleton, playing a key role muscle contraction.

With input from KEGG.

Proteins on this pathway have targeted assays available via the CPTAC Assay Portal

Steps of the pathway (the order is not curated; it follows the arrows of the diagram):
1. LPS -> F2
2. F2 -> (CD14, F2R)
3. FN1 -> ITGA1
4. ITGA1 -> (BCAR1, PTK2, CRK)
5. ITGA1 -> CSK
6. CSK -> GRLF1 (ARHGAP35)
7. GRLF1 (ARHGAP35) -| RHOA
8. RHOA -| (RAC1P4, RAC3, RAC1P2, RAC1, RAC2)
9. RHOA -> ROCK1
10. RHOA -> DIAP1 (DIAPH1)
11. (RAC1P4, RAC3, RAC1P2, RAC1, RAC2) -> [MAPK signaling pathway] (dashed line)
12. (RAC1P4, RAC3, RAC1P2, RAC1, RAC2) -> IQGAP1
13. (RAC1P4, RAC3, RAC1P2, RAC1, RAC2) -| (ABI2, NCKAP1, CYFIP2)
14. (RAC1P4, RAC3, RAC1P2, RAC1, RAC2) -> (PAK1, PAK7 (PAK5), PAK2, PAK3, PAK4, PAK6)
15. (RAC1P4, RAC3, RAC1P2, RAC1, RAC2) -> BAIAP2
16. (RAC1P4, RAC3, RAC1P2, RAC1, RAC2) -> PIP5K2A (PIP4K2A)
17. [MAPK signaling pathway] -> Gene expression (dashed line)
18. IQGAP1 -> [Adherens junction pathway] (dashed line)
19. (ABI2, NCKAP1, CYFIP2) -| (C3orf10 (BRK1), WASF1)
20. (C3orf10 (BRK1), WASF1) -> ARPC5
21. ARPC5 is linked to (ACTB, ACTG1)
22. (PAK1, PAK7 (PAK5), PAK2, PAK3, PAK4, PAK6) -> [MAPK signaling pathway] (dashed line)
23. (PAK1, PAK7 (PAK5), PAK2, PAK3, PAK4, PAK6) -> (ARHGEF7, ARHGEF6)
24. (PAK1, PAK7 (PAK5), PAK2, PAK3, PAK4, PAK6) -> LIMK1
25. (PAK1, PAK7 (PAK5), PAK2, PAK3, PAK4, PAK6) -| MYLK
26. (ARHGEF7, ARHGEF6) -> CDC42
27. (ARHGEF7, ARHGEF6) -| ARHGEF1
28. (ARHGEF7, ARHGEF6) -> (RAC1P4, RAC3, RAC1P2, RAC1, RAC2)
29. CDC42 -> [MAPK signaling pathway] (dashed line)
30. CDC42 -> DIAP3 (DIAPH3)
31. CDC42 -> IQGAP1
32. CDC42 -> WAS
33. CDC42 -> (PAK1, PAK7 (PAK5), PAK2, PAK3, PAK4, PAK6)
34. DIAP3 (DIAPH3) -> BAIAP2
35. BAIAP2 -> ENAH
36. ENAH -> Actin polymerization (dashed line)
37. WAS -> ARPC5
38. ARHGEF1 -> RHOA
39. LIMK1 -| (CFL2, CFL1)
40. (CFL2, CFL1) -> Stabilization of actin (dashed line)
41. MYLK -> MYL1
42. BAIAP2 -> WASF2
43. WASF2 -> ARPC5
44. DIAP1 (DIAPH1) -> PFN1
45. PFN1 -> Actin polymerization stress fiber (dashed line)
46. GPCR -> GNG12
47. GNG12 -> FGD1
48. GNG12 -> (PAK1, PAK7 (PAK5), PAK2, PAK3, PAK4, PAK6)
49. FGD1 -> CDC42
50. CD14 -> (GNA13, GNA12)
51. (GNA13, GNA12) -> ARHGEF1
52. SOS2 -> RAS
53. RAS -> (BRAF, RAF1, MOS)
54. RAS -> PI3K
55. RAS -> ARHGEF6
56. PI3K -> PIP3
57. PIP3 -> VAV1
58. VAV1 -> (RAC1P4, RAC3, RAC1P2, RAC1, RAC2)
59. ARHGEF6 -> (RAC1P4, RAC3, RAC1P2, RAC1, RAC2)
60. BRAF -> MAP2K1
61. CRK -> DOCK1
62. DOCK1 -> (RAC1P4, RAC3, RAC1P2, RAC1, RAC2)
63. (MAP2K1, MAP2K2) -> (MAPK1, MAPK3, MAPK6, MAPK4)
64. (MAPK1, MAPK3, MAPK6, MAPK4) -| (ROCK2, ROCK1)
65. (ROCK2, ROCK1) -> SLC9A1
66. (ROCK2, ROCK1) -> (PIP5K2B (PIP4K2B), PIP5K1B, PIP5KL1, PIP5K1A, PIP5K1C, PIP5K2A (PIP4K2A), PIP5K2C (PIP4K2C))
67. (ROCK2, ROCK1) -> LIMK1
68. (ROCK2, ROCK1) -| PPP1R12A
69. (ROCK2, ROCK1) -> (MYL1, MYL3)
70. SLC9A1 -> VIL1
71. VIL1 -> Focal adhesion assembly (dashed line)
72. (PIP5K2B (PIP4K2B), PIP5K1B, PIP5KL1, PIP5K1A, PIP5K1C, PIP5K2A (PIP4K2A), PIP5K2C (PIP4K2C)) -> PIP2
73. PIP2 -> (VCL, ACTN1)
74. (VCL, ACTN1) -> Focal adhesion assembly (dashed line)
75. (VCL, ACTN1) -> Actin polymerization stress fiber (dashed line)
76. PPP1R12A -| (MYL1, MYL3)
77. (MYL1, MYL3) -> Actomyosin assembly contraction (dashed line)
78. (APC, Apc2) -> ARHGEF4
79. ARHGEF4 -> (RAC1P4, RAC3, RAC1P2, RAC1, RAC2)
80. ARHGEF7 -> GIT1
81. GIT1 -| (RDX, VIL2 (EZR), MSN, PXN)
82. (RDX, VIL2 (EZR), MSN, PXN) -> Focal adhesion assembly (dashed line)
83. TMSB4X -> Actin polymerization (dashed line)
84. PFN1 -> Actin polymerization (dashed line)
85. PFN1 is linked to (ACTB, ACTG1)
86. PIP5K2A (PIP4K2A) -> PIP2
87. PIP2 -> VCL
88. PIP2 -| GSN
89. VCL -> Focal complex assembly (dashed line)
90. GSN -> Stabilization of actin (dashed line)
91. ? -> (SSH1, SSH2, SSH3)
92. (SSH1, SSH2, SSH3) -> (CFL2, CFL1)

Also drawn, without a connecting line: (MRAS, NRAS, RRAS2, RRAS, C11orf13 (RASSF7), KRAS); (PIK3C3, PIK3R5, Pik3c2b, PIK3R2, PIK3C2G, PIK3R1, PIK3CA, PIK3C2A, PIK3CB, PIK3R3, PIK3CG, PIK3R4, PIK3CD); (FGF5, PDGFA, FGF10, FGF9, FGF7, FGF14, FGF3, FGF12, EGF, FGF4, FGF20, FGF17, FGF23, FGF15/19 (FGF19), FGF18, FGF21, FGF2, FGF22, FGF16, FGF13, PDGFB, FGF6, FGF1, FGF11, FGF8); (CHRM3, CHRM2, CHRM1, BDKRB1, CHRM5, CHRM4, BDKRB2); (EGFR, FGFR4, PDGFRB, FGFR3, PDGFRA, FGFR2, FGFR1); ACTB; ACTG1; MYH10

Gene products (151): DIAPH3, PIP4K2B, MAPK1, BRK1, CHRM3, PIP5K1B, GSN, SSH1, PAK1, PFN1, PIK3C3, FGF5, PDGFA, FGD1, PIK3R5, RAC1P4, SOS2, BAIAP2, IQGAP1, VCL, FGF10, ARHGEF1, ARHGEF7, GNA13, RDX, MYH10, ABI2, CHRM2, CHRM1, PIK3C2B, FGF9, EGFR, ENAH, SSH2, ARHGAP35, RAC3, WASF2, PAK5, PIP5KL1, MRAS, MAP2K1, LIMK1, BDKRB1, FGF7, VIL1, GNA12, NCKAP1, FGF14, ACTB, PIK3R2, RAC1P2, PAK2, FGFR4, FGF3, CHRM5, FGF12, CDC42, TMSB4X, PIK3C2G, EGF, ARHGEF4, BCAR1, MYLK, SSH3, FGF4, PIK3R1, PAK3, DOCK1, CHRM4, CFL2, CD14, PDGFRB, ARPC5, PIK3CA, PTK2, FGF20, FGF17, RHOA, SLC9A1, FGFR3, PIK3C2A, FGF23, PIK3CB, BDKRB2, ROCK2, FGF19, FGF18, PIP4K2A, FGF21, NRAS, FGF2, PIK3R3, EZR, ROCK1, ACTG1, FGF22, FN1, FGF16, PIK3CG, ARHGEF6, MYL1, RAC1, BRAF, PPP1R12A, WAS, RRAS2, PIK3R4, RRAS, APC, RASSF7, PDGFRA, KRAS, FGF13, PIP5K1A, WASF1, PAK4, ACTN1, GNG12, DIAPH1, PIP5K1C, SOS1, MSN, CRK, ITGA1, RAF1, CSK, PIP4K2C, MAPK3, PDGFB, CYFIP2, MYL3, MAP2K2, PXN, RAC2, FGFR2, PIK3CD, MAPK6, PAK6, APC2, GIT1, CFL1, MOS, FGF6, FGF1, F2, F2R, FGFR1, FGF11, FGF8, VAV1, MAPK4

Small molecules: PIP2, Bradykinin, Acetylcholine, LPS, PIP3

Linked pathways: Focal adhesion pathway; MAPK signaling pathway; Adherens junction pathway
Diagram labels: RTK; PI3K; RAS; Chemotactic factor; Chemotatic factor; GPCR; Growth factor (GF); Filipodia; Lamellipodia; stress fiber
References:
- Burridge K et al. (2004) Rho and Rac take center stage. Cell. PMID 14744429
- Schmitz AA et al. (2000) Rho GTPases: signaling, migration, and invasion. Exp Cell Res. PMID 11082269
- Fukata M et al. (1999) Cell adhesion and Rho small GTPases. J Cell Sci. PMID 10574699
- Sastry SK et al. (2000) Focal adhesions: a nexus for intracellular signaling and cytoskeletal dynamics. Exp Cell Res. PMID 11082272
- Ridley AJ et al. (2003) Cell migration: integrating signals from front to back. Science. PMID 14657486
- Takai Y et al. (2001) Small GTP-binding proteins. Physiol Rev. PMID 11152757
- Pollard TD (2003) The cytoskeleton, cellular motility and the reductionist agenda. Nature. PMID 12700767